F7 (Homo sapiens): relations recorded in Comparative Toxicogenomics Database
Pathway Commons computed the links between genes from records about chemicals. Many just mean that two genes share a chemical or a treatment in the cited papers.

F7 controls expression of BCL2; F10.
F7 is affected by 17alpha-ethynylestradiol [PMID 8950781, 12616980, 12618251, 14561536, 15157790, 15288212]; 17beta-estradiol [PMID 17393018]; Aflatoxin B2 alpha [PMID 30157460]; N(alpha)-methyl-L-tryptophan [PMID 31054353]; N-Nitrosopyrrolidine [PMID 32234424]; O-methyleugenol [PMID 32234424]; Rosiglitazone [PMID 25572481]; aflatoxin B1 [PMID 19770486, 22100608, 27153756, 30157460]; aldehyde [PMID 25014914]; aspalathin [PMID 25325928]; benzo[a]pyrene [PMID 19770486, 22316170, 26238291, 27901495, 32234424]; benzo[e]pyrene [PMID 30157460]; bisphenol A [PMID 32387340]; butanal [PMID 26079696]; cyclosporin A [PMID 25562108, 27989131]; dienogest [PMID 15288212]; estrogen [PMID 12456630]; ethylparaben [PMID 37690743]; fenofibrate [PMID 9681093]; gemcitabine [PMID 20531411]; geneticin [PMID 16706976]; gestodene [PMID 8950781, 12616980, 12618251]; hydrogen peroxide [PMID 20044591]; levonorgestrel [PMID 12618251, 15157790]; medroxyprogesterone acetate [PMID 1828463].
F7 is affected by mestranol [PMID 614942]; methapyrilene [PMID 30157460]; morphine [PMID 18980684]; norethisterone [PMID 14561536]; norethisterone acetate [PMID 17393018]; norgestimate [PMID 12618251]; pentanal [PMID 26079696]; perfluorooctanoic acid [PMID 26879310]; progestin [PMID 12456630]; propanal [PMID 26079696]; quercetin [PMID 21632981]; silicon dioxide [PMID 25895662]; sodium arsenite [PMID 29301061, 29361514, 37682722]; urethane [PMID 28818685]; valproic acid [PMID 25979313, 29154799]; warfarin [PMID 9681093].